MNXR181164: alcohol dehydrogenase [NAD(P)+]

Reaction: (1S,2R,4S)-neodihydrocarveol + NADP(+) = decanal + NADPH
Not balanced or not checked.
EC numbers: 1.1.1.71 (alcohol dehydrogenase [NAD(P)(+)])

The same reaction in each source database:
- ModelSEED rxn35828 (alcohol dehydrogenase [NAD(P)+]; ALCOHOL-DEHYDROGENASE-NADP+-RXN.c.metaexp.CPD-10034_CPD-8490_NADP_NADPH; alcohol dehydrogenase [NAD(P)]; alcohol:NAD(P)+ oxidoreductase; aldehyde reductase (NADPH/NADH); retinal reductase): NADP + 3 H+ + (1S,2R,4S)-Neo-dihydrocarveol = NADPH + Decanal
